Organism: Saccharopolyspora erythraea (strain ATCC 11635 / DSM 40517 / JCM 4748 / NBRC 13426 / NCIMB 8594 / NRRL 2338)

Member: Phospho-N-acetylmuramoyl-pentapeptide-transferase, gene mraY (SACE_5854), UniProt A4FLW3, EC 2.7.8.13
  UDP-N-acetyl-alpha-D-muramoyl-L-alanyl-gamma-D-glutamyl-meso-2,6-diaminopimeloyl-D-alanyl-D-alanine + di-trans,octa-cis-undecaprenyl phosphate = di-trans,octa-cis-undecaprenyl diphospho-N-acetyl-alpha-D-muramoyl-L-alanyl-D-glutamyl-meso-2,6-diaminopimeloyl-D-alanyl-D-alanine + UMP [RHEA:28386]
  Cofactors: Mg(2+)
  Location: Cell membrane; Multi-pass membrane protein
  Evidence for the pathway: by sequence model
Member: UDP-N-acetylenolpyruvoylglucosamine reductase, gene murB (SACE_6978), UniProt A4FQ15, EC 1.3.1.98
  UDP-N-acetyl-alpha-D-muramate + NADP(+) = UDP-N-acetyl-3-O-(1-carboxyvinyl)-alpha-D-glucosamine + NADPH + H(+) [RHEA:12248]
  Cofactors: FAD
  Location: Cytoplasm
  Function: Cell wall formation.
  Evidence for the pathway: by sequence model
Member: UDP-N-acetylmuramate--L-alanine ligase, gene murC (SACE_5850), UniProt A4FLV9, EC 6.3.2.8
  UDP-N-acetyl-alpha-D-muramate + L-alanine + ATP = UDP-N-acetyl-alpha-D-muramoyl-L-alanine + ADP + phosphate + H(+) [RHEA:23372]
  Location: Cytoplasm
  Function: Cell wall formation.
  Evidence for the pathway: by sequence model
Member: UDP-N-acetylglucosamine--N-acetylmuramyl-(pentapeptide) pyrophosphoryl-undecaprenol N-acetylglucosamine transferase, gene murG (SACE_5851), UniProt A4FLW0, EC 2.4.1.227
  di-trans,octa-cis-undecaprenyl diphospho-N-acetyl-alpha-D-muramoyl-L-alanyl-D-glutamyl-meso-2,6-diaminopimeloyl-D-alanyl-D-alanine + UDP-N-acetyl-alpha-D-glucosamine = di-trans,octa-cis-undecaprenyl diphospho-[N-acetyl-alpha-D-glucosaminyl-(1->4)]-N-acetyl-alpha-D-muramoyl-L-alanyl-D-glutamyl-meso-2,6-diaminopimeloyl-D-alanyl-D-alanine + UDP + H(+) [RHEA:31227]
  Location: Cell membrane; Peripheral membrane protein; Cytoplasmic side
  Function: Cell wall formation. Catalyzes the transfer of a GlcNAc subunit on undecaprenyl-pyrophosphoryl-MurNAc-pentapeptide (lipid intermediate I) to form undecaprenyl-pyrophosphoryl-MurNAc-(pentapeptide)GlcNAc (lipid intermediate II).
  Evidence for the pathway: by sequence model
Member: Glutamate racemase, gene murI (SACE_1209), UniProt A4F910, EC 5.1.1.3
  L-glutamate = D-glutamate [RHEA:12813]
  Function: Provides the (R)-glutamate required for cell wall biosynthesis.
  Evidence for the pathway: by sequence model

Pathway: peptidoglycan biosynthesis (cell wall biogenesis) in Saccharopolyspora erythraea (strain ATCC 11635 / DSM 40517 / JCM 4748 / NBRC 13426 / NCIMB 8594 / NRRL 2338).
